Relations of Homo sapiens KRTAP5-2 in Comparative Toxicogenomics Database, through Pathway Commons
Gene-to-gene relations here were derived automatically, often by joining two papers through a shared chemical. They need not mean that one gene acts on the other.

KRTAP5-2 is affected by CGP 52608 [PMID 28238834]; Lactic Acid [PMID 30851411]; aflatoxin B1 [PMID 27153756]; cadmium atom [PMID 24376830]; leflunomide [PMID 28988120].
KRTAP5-2 is in a complex with RORA.